# XylR - Rhizobiales

Organism: Rhizobiales
Source: RegPrecise 3
Regulator type: Transcription factor
Regulation mode: repressor
Genomes: Rhizobium sp. NGR234 (3 genes); Brucella melitensis 16M (11 genes); Agrobacterium tumefaciens str. C58 (Cereon) (6 genes); Rhizobium leguminosarum bv. viciae 3841 (6 genes); Bradyrhizobium japonicum USDA 110 (6 genes); Sinorhizobium meliloti 1021 (3 genes); Bradyrhizobium sp. BTAi1 (6 genes); Rhizobium etli CFN 42 (5 genes)
Most common sites: TTTGATTTACGTACATCAAA, AATGAGGTACGTAAATCAAA, TTTGCTTTACGTACCTCAAC, TTTGATTTACGTACCTCATT, TTTGAGGTACGTACCTCAAT, TATGAGGTACGTACATCATT

Regulated gene orthologs, most conserved first:
- xylR (Transcriptional regulator for xylose utilization, LacI family): 8 of 8 genomes (NGR_c29500, BMEI1385, Atu4481, RL4178, blr1118, SMc03165, BBta_2712, RHE_CH03650)
- xylB (Xylulose kinase (EC 2.7.1.17)): 8 of 8 genomes (NGR_c29490, BMEI1386, Atu4482, RL4177, blr1119, SMc03164, BBta_2713, RHE_CH03649)
- xylA (Xylose isomerase (EC 5.3.1.5)): 7 of 8 genomes (NGR_c29480, BMEI1387, RL4176, blr1120, SMc03163, BBta_2714, RHE_CH03648)
- Atu3199 (ABC transporter, membrane spanning protein): 2 of 8 genomes (BMEI1391, Atu3199)
- COG3576 (Predicted flavin-nucleotide-binding protein structurally related to pyridoxine 5'-phosphate oxidase): 2 of 8 genomes (Atu4480, RL1181)
- COG5001 (Predicted signal transduction protein containing a membrane domain, an EAL and a GGDEF domain): 2 of 8 genomes (RL1519, RHE_CH01398)
- xynA (Beta-xylosidase (EC 3.2.1.37)): 2 of 8 genomes (RL2788, RHE_CH02453)
- xylG (Xylose ABC transporter, ATP-binding protein XylG): 2 of 8 genomes (blr1121, BBta_2715)
- xylH (Xylose ABC transporter, permease protein XylH): 2 of 8 genomes (blr1122, BBta_2716)
- xylF (Xylose ABC transporter, periplasmic xylose-binding protein XylF): 2 of 8 genomes (blr1123, BBta_2717)
- xylF2 (Xylose ABC transporter, periplasmic xylose-binding protein XylF): 1 of 8 genomes (BMEII0146)
- xylG2 (Xylose ABC transporter, ATP-binding protein XylG): 1 of 8 genomes (BMEII0145)
- xylH2 (Xylose ABC transporter, permease protein XylH): 1 of 8 genomes (BMEII0144)
- Atu3235 (Sugar phosphate isomerases/epimerases): 1 of 8 genomes (BMEI1389)
- Atu4375 (Oxidoreductase, Gfo/Idh/MocA family): 1 of 8 genomes (BMEI1388)

Biological process: Xylose utilization
Effector: Xylose
Regulator family: LacI
